Kinetic measurements of one enzymatic reaction
Lactococcus lactis subsp. lactis: trehalose 6-phosphate phosphorylase (EC 2.4.1.216), trePP (Q9CID5). Source: Trehalose-6-phosphate phosphorylase is part of a novel metabolic pathway for trehalose utilization in Lactococcus lactis (PMID 11553642).
  - forward direction; rate law Ternary Complex Mechanism; pH 7, 35 °C; concentration(Phosphate) 0.0067 to 0.1 M, concentration(Trehalose 6-phosphate) 0.0005 to 0.002 M, Km(Trehalose 6-phosphate) 0.006 M, Km(Phosphate) 0.032 M
  - reverse direction; rate law Ternary Complex Mechanism; pH 7, 35 °C; Km(beta-D-Glucose 1-phosphate) 0.0009 M, Km(Glucose 6-phosphate) 0.00054 M
  - reverse direction

Reaction: Phosphate + Trehalose 6-phosphate <-> Glucose 6-phosphate + beta-D-Glucose 1-phosphate (SABIO-RK)
KEGG Reaction: R05767
MetaNetX Reaction: MNXR149322
Rhea Reaction: 20866 20867 20864 20865